Pathway figure: Endogenous Nucleic Acid Recognition by RIG-I-Like Receptors and cGAS
Paper: Endogenous Nucleic Acid Recognition by RIG-I-Like Receptors and cGAS. Jung-Hyun Lee, et al. J Interferon Cytokine Res. 2019 Aug 1;39(8):450-458. PMC6660835, F1
Possible Homo sapiens genes, matched automatically to the figure's text: DUSP1, RNA5SP141, CTD, MRPL18, TST, MAVS, TBK1

Caption: Endogenous RNA recognition by RIG-I-like receptors. Recognition of endogenous RNAs by RIG-I and/or MDA5 during viral infection (a) or in inflammatory and autoimmune diseases (b). Specific RNA ligands are depicted as well as the signaling pathway initiated by RIG-I and MDA5 via their adaptor protein MAVS, which is localized at the mitochondrion. Activation of MAVS then leads to several downstream signaling events, including the activation of TBK-1, IKKɛ, IRF3, IRF7, and NF-κB. The detailed mechanisms of host ligand recognition by RLRs are described in the text. Solid lines indicate direct effects or signaling events. Dashed lines indicate signaling events that are indirect. Red lines indicate inhibitory effects. CARD, caspase activation and recruitment domain; CTD, carboxy-terminal domain; EBV, Epstein-Barr virus; HSV-1, herpes simplex virus type 1; IAV, influenza A virus; IKKɛ, IκB kinase-ɛ; IFN, interferon; IRF, IFN regulatory factor; KSHV, Kaposi's sarcoma-associated herpesvirus; MDA5, melanoma differentiation-associated protein 5; MAVS, mitochondrial antiviral signaling protein; NF-κB, nuclear factor-κB; P, phosphate; RIG-I, retinoic acid-inducible gene-I; TBK-1, TANK-binding kinase 1; VSV, vesicular stomatitis virus. Color images are available online.
